Organisms with evidence: Homo sapiens, Comamonas testosteroni
Source: MetaCyc
The source copy stores no step order; order and directions below are inferred from shared metabolites.

Reactions in order:
1. androsterone + NAD(P)+ <=> 5α-androstane-3,17-dione + NAD(P)H + H+ (EC 1.1.1.357, 1.1.1.213, 1.1.1.209, 1.1.1.50)
   enzyme: Aldo-keto reductase family 1 member C3 [Homo sapiens], encoded by AKR1C3 (P42330)
   enzyme: Aldo-keto reductase family 1 member C4 [Homo sapiens], encoded by AKR1C4 (P17516); located in cytoplasm
   enzyme: androsterone 3α-dehydrogenase [Comamonas testosteroni], encoded by hsdA (P80702); located in cytosol
   enzyme: androsterone dehydrogenase [Homo sapiens], encoded by AKR1C2 (P52895)
2. 5α-androstane-3,17-dione + an oxidized unknown electron carrier => androst-4-ene-3,17-dione + a reduced unknown electron carrier (EC 1.3.99.5)
   enzyme: androsterone Δ4-dehydrogenase [Comamonas testosteroni], encoded by tesI (Q59327); cofactors: a flavin; located in inner membrane (sensu Gram-negative Bacteria)
3. androst-4-ene-3,17-dione + NAD(P)H + H+ <=> testosterone + NAD(P)+ (EC 1.1.1.51)
   enzyme: testosterone 17β dehydrogenase [Comamonas testosteroni], encoded by hsd (P19871)

Genes (6): AKR1C3, AKR1C4, hsdA, AKR1C2, tesI, hsd

The pathway described above is: testosterone and androsterone degradation to androstendione (aerobic)

Identifier: PWY-6943
Synonyms: testosterone and androsterone degradation to androst-4-en-3,17-dione
Pathway class: Steroid Degradation
Part of: superpathway of testosterone and androsterone degradation
Expected taxonomic range: Bacteria
